IGFL2-AS1 (Homo sapiens): relations recorded in Comparative Toxicogenomics Database

IGFL2-AS1 is affected by aflatoxin B1 [PMID 32234424]; benzo[a]pyrene [PMID 32234424]; octadecanoic acid [PMID 32347412]; perfluorooctanoic acid [PMID 37738295]; sodium arsenite [PMID 29301061].